Candidate Homo sapiens genes, from OCR of the figure and alias matching: CAPNS1, TUFM

Caption: Aminoacylated-tRNA donor molecules are generated by aminoacyl-tRNA synthetases (aaRS, shown in red). Typically the aminoacylated-tRNA product of the aaRS catalyzed reaction is bound by elongation factor Tu (EF-Tu) and delivered to the ribosome (shown in green) for use in protein synthesis. Cyclodipeptide synthases (blue) must hijack certain aminoacylated tRNA species and divert them into the cyclodipeptide biosynthesis pathway. Putative steps in the pathway are shown in italics. Reproduced and modified with permission from [].
Paper: Direction of aminoacylated transfer RNAs into antibiotic synthesis and peptidoglycan-mediated antibiotic resistance. Jennifer Shepherd, et al. FEBS Lett. ;587(18):2895-2904. PMC3786784, F5
Pathway figure: Direction of aminoacylated transfer RNAs into antibiotic synthesis and peptidoglycan-mediated antibiotic resistance
